Alpha-ribazole biosynthesis in Escherichia coli O127:H6 (strain E2348/69 / EPEC)

Class: Nucleoside biosynthesis

Sub-pathway: alpha-ribazole from 5,6-dimethylbenzimidazole
Step 1 of 2: Nicotinate-nucleotide--dimethylbenzimidazole phosphoribosyltransferase, gene cobT (E2348C_2124), UniProt B7UT20, EC 2.4.2.21
  5,6-dimethylbenzimidazole + nicotinate beta-D-ribonucleotide = alpha-ribazole 5'-phosphate + nicotinate + H(+) [RHEA:11196]
  Evidence for the pathway: by sequence model
